# C1b-C2b:*-*:C1c+C8y-C2b+C8y; C1c-C2b:N1d-*:C1b+C6a-C2b+C6a
KEGG reaction class RC01230 (atom-type changes at the reaction centre, the different atoms and the matched atoms)

[Substrate-product pairs]
* Ergothioneine / Thiourocanic acid

[Reactions]
* Ergothioneine <=> Thiourocanic acid + Trimethylamine (R04877)
